Reaction: SMSY(NO2)T (MNXM1137423) + Abz-DDIVPC (MNXM1137424) = Abz-DDIVPCSMSY(NO2)T (MNXM1137425) + H2O (WATER)
Not balanced or not checked.
Compounds:
- SMSY(NO2)T (MNXM1137423; sabiorkM:32020)
- Abz-DDIVPC (MNXM1137424; sabiorkM:32021)
- Abz-DDIVPCSMSY(NO2)T (MNXM1137425; sabiorkM:32022)
- H2O (WATER; mnx:WATER), H2O, charge 0, SMILES [H]O[H]

The same reaction in each source database:
- SABIO-RK: H2O + Abz-DDIVPCSMSY(NO2)T = SMSY(NO2)T + Abz-DDIVPC

Names: hepacivirin
EC numbers: 3.4.21.98 (hepacivirin)
Source identifiers: SABIO-RK 15706
MetaNetX MNXR195100
